MNXR135258: 3-Oxosteroid:(acceptor) delta1-oxidoreductase

Reaction: AH2 (MNXM1102421) + 3-Oxo-Delta1-steroid (MNXM728768) = A (MNXM35) + 3-Oxosteroid (MNXM734940)
Not balanced or not checked.
Compounds:
- AH2 (MNXM1102421; seedM:cpd11610)
- 3-Oxo-Delta1-steroid (MNXM728768; keggC:C02941), C19H28O, charge 0, SMILES CC12CCCC1C1CCC3CC(=O)C=CC3(C)C1CC2
- A (MNXM35; chebi:13193), H4*, charge 0, SMILES [H][*]([H])([H])[H]
- 3-Oxosteroid (MNXM734940; keggC:C01876), C19H30O, charge 0, SMILES CC12CCCC1C1CCC3CC(=O)CCC3(C)C1CC2
EC numbers: 1.3.99.4 (3-oxosteroid 1-dehydrogenase)

The same reaction in each source database:
- ModelSEED rxn06471 (3-Oxosteroid:(acceptor) delta1-oxidoreductase; R03748): 3-Oxosteroid + A = 3-Oxo-delta1-steroid + AH2
